Geranylgeranyl diphosphate biosynthesis in Geoglobus acetivorans

Class: Isoprenoid biosynthesis

Sub-pathway: geranylgeranyl diphosphate from farnesyl diphosphate and isopentenyl diphosphate
Step 1 of 1: Geranylgeranyl pyrophosphate synthase, gene GACE_1337, UniProt A0A0A7GEY4, EC 2.5.1.-, 2.5.1.1, 2.5.1.29, 2.5.1.10
  isopentenyl diphosphate + dimethylallyl diphosphate = (2E)-geranyl diphosphate + diphosphate [RHEA:22408] PMID:30062607
  isopentenyl diphosphate + (2E)-geranyl diphosphate = (2E,6E)-farnesyl diphosphate + diphosphate [RHEA:19361] PMID:30062607
  isopentenyl diphosphate + (2E,6E)-farnesyl diphosphate = (2E,6E,10E)-geranylgeranyl diphosphate + diphosphate [RHEA:17653] PMID:30062607
  Cofactors: Mg(2+)
  Evidence for the pathway: curator inference
